Organism: Shewanella sp W3-18-1
Source: RegPrecise 3
Regulator type: Transcription factor
Size: 2 genes in 1 operons
Method: comparative genomics reconstruction; positions are relative to the first gene's start codon

Regulated operons:
- PF01654-PF02322. Site: ATCTGTTATAGCCCA-(9)-TTCTGTGTCTGTTAT at -158 (score 8.6). Genes: PF01654 (Sputw3181_3246): Cytochrome d ubiquinol oxidase subunit I (EC 1.10.3.-); PF02322 (Sputw3181_3247): Cytochrome d ubiquinol oxidase subunit II (EC 1.10.3.-).

Regulon: YdcR regulon
Regulator family: GntR/MocR
Regulator locus tag: Sputw3181_3245
Regulog: YdcR - Shewanellaceae
